Skatole
Sus scrofa, Comparative Toxicogenomics Database, MeSH D012862

Skatole results in decreased expression of mRNA:
- SULT2A1 (PMID 24333270)

Interactions in context:
- CYP1A1 protein results in increased oxidation of Skatole (PMID 30599194)
- CYP2A19 protein results in increased hydroxylation of Skatole (PMID 30599194)
- Skatole inhibits the reaction [CYP2A19 protein results in increased hydroxylation of coumarin] (PMID 30599194)
- Skatole inhibits the reaction [[CYP2A19 protein results in increased hydroxylation of coumarin] which results in increased chemical synthesis of 7-hydroxycoumarin] (PMID 30599194)
- CYP2A6 gene polymorphism results in increased abundance of Skatole (PMID 15265071)
- CYP2A6 protein results in increased metabolism of Skatole (PMID 10828259, 15265071)
- CYP2E1 protein results in increased hydroxylation of Skatole (PMID 30599194)
- Skatole inhibits the reaction [CYP2E1 protein results in increased hydroxylation of 4-nitrophenol] (PMID 30599194)
- Skatole inhibits the reaction [[CYP2E1 protein results in increased hydroxylation of 4-nitrophenol] which results in increased chemical synthesis of 4-nitrocatechol] (PMID 30599194)

Effects on cell and tissue processes:
- Skatole results in decreased 4-nitrophenol catabolic process, in Microsomes, Liver (PMID 30599194)
- Skatole results in decreased coumarin catabolic process, in Microsomes, Liver (PMID 30599194)
